Laminin-522 complex
Organism: Mus musculus
Complex Portal accession: CPX-3020
Also called: LM-522
Assembly: Heterotrimer.

Major component of basment membranes which binds to cells via a high affinity, cell-surface receptor. Role in the attachment, migration and organization of cells into tissues during embryonic development by interacting with other extracellular matrix components.

Properties: Complex glycoprotein, consisting of three different polypeptide chains (alpha, beta, gamma), which are bound to each other by disulfide bonds into a cross-shaped molecule comprising one long and three short arms with globules at each end.

Gene Ontology: extracellular matrix structural constituent (GO:0005201); regulation of cell migration (GO:0030334); regulation of embryonic development (GO:0045995); regulation of cell adhesion (GO:0030155); laminin-14 complex (GO:1990339)

Components:
- Lama5 (Laminin subunit alpha-5, UniProt Q61001), 1 copy
- Lamc2 (Laminin subunit gamma-2, UniProt Q61092), 1 copy
- Lamb2 (Laminin subunit beta-2, UniProt Q61292), 1 copy

Evidence: biological system reconstruction evidence based on inference from background scientific knowledge used in manual assertion (ECO:0005547)
References: PMID 17453709